AHDC1 (AT hook, DNA binding motif, containing 1)
Signalling relations curated in SPIKE. Organism: Homo sapiens.

Upstream: ATR regulates (effect not stated) AHDC1 by phosphorylation. Stokes et al (Comb Lab) [Stokes 2007, PMID 18077418]
Upstream: ATM regulates (effect not stated) AHDC1 by phosphorylation [Matsuoka 2007, PMID 17525332]
Interacts with: ATXN1 (Y2H) [PMID 16713569, 17145710]